Other in Komagataella pastoris
Subsystem of Torres2019 - Contextualized P. pastoris GSMM under glucose growth and various oxygenation levels (BioModels MODEL1910040001), a genome-scale metabolic model of Komagataella pastoris. It holds 10 reactions and 14 genes.

- H2O + CO2 → H+ + Bicarbonate in the mitochondria. Carbonate dehydratase (EC 4.2.1.1), encoded by COBRAProtein62 [PAS_chr4_0578].
- H2O + CO2 → H+ + Bicarbonate in the cytosol. HCO3 equilibration reaction (EC 4.2.1.1), no gene assigned.
- H2O + CO2 → H+ + Bicarbonate in the mitochondria. HCO3 equilibration reaction (EC 4.2.1.1), no gene assigned.
- H2O + CO2 ⇌ H+ + Bicarbonate in the nucleus. HCO3 equilibrium reaction, nuclear (EC 4.2.1.1), no gene assigned.
- H+ + 3-Sulfino-L-alanine → CO2 + Hypotaurine in the cytosol. 3-Sulfino-L-alanine carboxy-lyase (EC 4.1.1.29), encoded by COBRAProtein333 [PAS_chr3_0965] or COBRAProtein332 [PAS_chr2-1_0343].
- H2O + Leukotriene A4 → Leukotriene B4 in the cytosol. Leukotriene A-4 hydrolase (EC 3.3.2.6), encoded by COBRAProtein414 [PAS_chr2-1_0487].
- 2-Oxoglutarate + Oxygen + 4',5,7-trihydroxyflavan-4-one → CO2 + Succinate + Dihydrokaempferol in the cytosol. flavanone,2-oxoglutarate:oxygen oxidoreductase (3-hydroxylating) (EC 1.14.11.9), encoded by COBRAProtein516 [PAS_chr3_0366].
- H+ + NADPH + Dihydrokaempferol → NADP + cis-3,4-Leucopelargonidin in the cytosol. cis-3,4-leucopelargonidin:NADP+ 4-oxidoreductase (EC 1.1.1.219), encoded by COBRAProtein530 [PAS_chr3_0014] or COBRAProtein531 [PAS_chr3_0446] or COBRAProtein532 [PAS_chr3_0447] or COBRAProtein533 [PAS_chr3_0448] or COBRAProtein534 [PAS_chr3_0449] or COBRAProtein535 [PAS_chr4_0336].
- 2-Oxoglutarate + Oxygen + Taurine → H+ + CO2 + Succinate + Sulfite + Aminoacetaldehyde in the cytosol. Taurine dioxygenase (EC 1.14.11.17), encoded by COBRAProtein948 [PAS_chr2-1_0014] or COBRAProtein949 [PAS_chr2-1_0198] or COBRAProtein947 [PAS_c034_0014].
- 8 H+ + 6 Reduced ferredoxin + Sulfite → 3 H2O + 6 Oxidized ferredoxin + Hydrogen sulfide in the cytosol. Hydrogen-sulfide:ferredoxin oxidoreductase (EC 1.8.7.1), no gene assigned.